MNXR198300: 5,6,7,8-tetrahydropteridine:NAD+ oxidoreductase

Reaction: NADH (MNXM10) + 6,7-dihydropteridine (MNXM1371505) + H(+) (MNXM1) = 5,6,7,8-tetrahydropteridine (MNXM1371545) + NAD(+) (MNXM8)
Mass and charge balanced.
Compounds:
- NADH (MNXM10; chebi:57945), C21H27N7O14P2, charge -2, SMILES NC(=O)C1=CN([C@@H]2O[C@H](COP(=O)([O-])OP(=O)([O-])OC[C@H]3O[C@@H](N4C=NC5=C4N=CN=C5N)[C@H](O)[C@@H]3O)[C@@H](O)[C@H]2O)C=CC1
- 6,7-dihydropteridine (MNXM1371505; chebi:30156), C6H6N4, charge 0, SMILES C1=NC=NC2=NCCN=C12
- H(+) (MNXM1; mnx:PROTON), H, charge 1, SMILES [H+]
- 5,6,7,8-tetrahydropteridine (MNXM1371545; chebi:28889), C6H8N4, charge 0, SMILES C1=NC=C2NCCNC2=N1
- NAD(+) (MNXM8; chebi:57540), C21H26N7O14P2, charge -1, SMILES NC(=O)C1=CC=C[N+]([C@@H]2O[C@H](COP(=O)([O-])OP(=O)([O-])OC[C@H]3O[C@@H](N4C=NC5=C4N=CN=C5N)[C@H](O)[C@@H]3O)[C@@H](O)[C@H]2O)=C1
EC numbers: 1.5.1.34 (6,7-dihydropteridine reductase)

The same reaction in each source database:
- KEGG R07354 (5,6,7,8-tetrahydropteridine:NAD+ oxidoreductase): Tetrahydropteridine + NAD+ <=> Dihydropteridine + NADH + H+
- Rhea 17869: 5,6,7,8-tetrahydropteridine + NAD(+) = 6,7-dihydropteridine + NADH + H(+)
